Pathway figure: Pin1-mediated APP processing
Paper: Peptidyl-Prolyl Cis/Trans Isomerase Pin1 and Alzheimer’s Disease. Long Wang, et al. Front Cell Dev Biol. 2020;8:355. PMC7243138, F2
Text mining of the figure suggests these Homo sapiens genes: APP, PIN1, GSK3B
Text mining of the figure suggests these Mus musculus genes: App, Pin1, Gsk3b

Caption: Pin1-mediated APP processing. Pin1 binds to the pT668-P motif of APP, accelerates its isomerization from cis to trans, stabilizes APP at the plasma membrane, and ultimately promotes the non-amyloidogenic processing pathway. Moreover, conformational changes in APP may affect the binding of Fe65, thus preventing the amyloidogenic processing pathway. Furthermore, Pin1 promotes APP protein turnover by decreasing GSK3β activity. Under physiological conditions, sufficient levels of Pin1 protect healthy neurons against Aβ pathology. When Pin1 expression/activity is inhibited, the amyloidogenic processing pathway is dominant, resulting in Aβ production and plaques.
